Reaction: oxidized coenzyme F420-2 (MNXM1364226) + NADPH (MNXM738702) = NADP(+) (MNXM5) + Coenzyme ferredoxin 420-2 (reduced) (MNXM89983)
Not balanced or not checked.
Compounds:
- oxidized coenzyme F420-2 (MNXM1364226; chebi:57922), C29H31N5O18P, charge -5, SMILES C[C@H](OP(=O)([O-])OC[C@@H](O)[C@@H](O)[C@@H](O)CN1C2=CC(O)=CC=C2C=C2C(=O)[N-]C(=O)N=C21)C(=O)N[C@@H](CCC(=O)N[C@@H](CCC(=O)[O-])C(=O)[O-])C(=O)[O-]
- NADPH (MNXM738702; chebi:57783), C21H26N7O17P3, charge -4, SMILES NC(=O)C1=CN([C@@H]2O[C@H](COP(=O)([O-])OP(=O)([O-])OC[C@H]3O[C@@H](N4C=NC5=C4N=CN=C5N)[C@H](OP(=O)([O-])[O-])[C@@H]3O)[C@@H](O)[C@H]2O)C=CC1
- NADP(+) (MNXM5; chebi:58349), C21H25N7O17P3, charge -3, SMILES NC(=O)C1=CC=C[N+]([C@@H]2O[C@H](COP(=O)([O-])OP(=O)([O-])OC[C@H]3O[C@@H](N4C=NC5=C4N=CN=C5N)[C@H](OP(=O)([O-])[O-])[C@@H]3O)[C@@H](O)[C@H]2O)=C1
- Coenzyme ferredoxin 420-2 (reduced) (MNXM89983; biggM:f420_2h2)

The same reaction in each source database:
- ModelSEED: NADPH + H+ + coenzyme ferredoxin 420-2 (oxidized) = NADP + coenzyme ferredoxin 420-2 (reduced)

Names: F420 dependent NADP reductase; F4NPR

Source identifiers: ModelSEED rxn10518
MetaNetX MNXR153469
